Signaling pathways involved in BRAFV600E-mutant colorectal cancerThe MAPK pathway (blue) is persistently activated due to the BRAFV600E mutation, leading to uncontrolled cell proliferation and survival
Progress and Challenges in Targeting BRAFV600E-mutant Colorectal Cancer: Molecular Pathogenesis, Treatment Strategies, and Future Directions - My Experience at Johns Hopkins University -. HISASHI RO, et al. Juntendo Med J. 2025;71(5). PMC12620710, F4

Signaling pathways involved in BRAFV600E-mutant colorectal cancerThe MAPK pathway (blue) is persistently activated due to the BRAFV600E mutation, leading to uncontrolled cell proliferation and survival. The PI3K/AKT/mTOR pathway (green) contributes to apoptosis resistance and metabolic reprogramming, while the Wnt/β-catenin pathway (red) plays a role in tumor invasion and metastasis. Key downstream oncogenic processes include angiogenesis, immune evasion, and resistance to therapy (yellow). Targeted therapies for specific pathway components may improve treatment outcomes

Automatic matches of the figure's words to Homo sapiens gene names (unchecked): MTOR, EGFR, BRAF
